Curated chemical-gene interactions, Comparative Toxicogenomics Database
Organism: Rattus norvegicus

Effects on cell and tissue processes:
- the compound inhibits the reaction [ferric-adenosine triphosphate complex results in increased membrane lipid catabolic process], in Microsomes, Liver (PMID 8981035)

Compound: rifamycin S (MeSH C032779)
